Selenate (cpd03396) in ModelSEED biochemistry

formula O4Se, charge -2, mass 145.0; SMILES O=[Se](=O)([O-])[O-]; InChIKey QYHFIVBSNOWOCQ-UHFFFAOYSA-L

Synonyms: SELENATE ION; Selenic acid; [SeO4](2-); tetraoxidoselenate(2-)

KEGG C05697; MetaCyc SELENATE; ChEBI 15075; BiGG sel

Formed in:
- Selenium <=> Selenate (rxn02573)
- H2O + Selenite + A <=> Selenate + AH2 (rxn07210, EC 1.97.1.9)
- H2O + Selenite + Acceptor <=> Selenate + Donor-H2 (rxn26004, EC 1.97.1.9)
- H2O [inside] + ATP [inside] + Selenate [outside] => ADP [inside] + Phosphate [inside] + H+ [inside] + Selenate [inside] (rxn29218)
- H2O + Selenite + Sulfur-Acceptors <=> 2 H+ + Selenate + Donor-H2 (rxn48876)
- Selenate [inside] <=> Selenate [outside] (rxn50331)
- H2O + Selenite + Menaquinone 8 <=> Selenate + Menaquinol 8 (rxn50333)
- H2O + Selenite + a_quinone <=> Selenate + a quinol (rxn53187)
Consumed in:
- ATP + H+ + Selenate <=> PPi + Adenylylselenate (rxn03373, EC 2.7.7.4)